Diagram representing lymphocyte stimulation and inhibition pathways
Transcriptional Activation of hTERT, the Human Telomerase Reverse Transcriptase, by Nuclear Factor of Activated T Cells. Amel Chebel, et al. J Biol Chem. 2009 Dec 18;284(51):35725-35734. PMC2791003, F7

Diagram representing lymphocyte stimulation and inhibition pathways. Schematically, lymphocyte stimulation leads to two different activation pathways. The first pathway consists in the activation of the calcineurin phosphatase. This enzyme rapidly dephosphorylates NFAT, which then translocates into the nucleus and acts as a transcription factor. NFAT regulates the expression of genes implicated in early activation of human T cells, and is involved in the activation of the IL-2 promoter. The second pathway consists in activation of the phosphatidylinositol 3′-kinase/AKT/mTOR pathway. AKT and mTOR activation inhibits glycogen synthase kinase-3β (GSK-3β) activity. GSK-3β ensures the phosphorylation of NFAT, which then remains inactive as transcription factor in cytoplasm of quiescent cells. GSK-3β inhibition by AKT and mTOR allows NFAT dephosphorylation and its nuclear translocation. FK506 binds to the membrane receptor FKBP and FK506-FKBP forms a complex with calmodulin and calcineurin subunits A and B, leading to the inhibition of calcineurin phosphatase activity. NFAT remains phosphorylated and sequestrated in cytoplasm. Rapamycin blocks lymphocyte stimulation by inhibiting mTOR, and wortmannin blocks lymphocyte stimulation by inhibiting AKT. These two immunosuppressors thereby lead to the activation of GSK-3β and induce the inactivation of NFAT by its phosphorylation and nuclear export. Aphidicolin, which blocks DNA synthesis, did not cause changes in telomerase activity. Thus, all three immunosuppressors, FK506, rapamycin, and wortmannin, may inhibit NFAT as a transcription factor, and we showed that all of these compounds provoke the inhibition of hTERT mRNA expression. We could then postulate that NFAT may induce hTERT transcription.
